Gamma-aminobutyric acid receptor subunit gamma-3 (gene GABRG3, UniProt Q99928, HMDBP08210, locus 15q12); also called GABA(A) receptor subunit gamma-3

Organism: Homo sapiens
Location: Cell membrane; Multi-pass membrane protein; Multi-pass membrane protein; Cell junction; synapse; postsynaptic cell membrane
General function: Involved in ion transport
Specific function: GABA, the major inhibitory neurotransmitter in the vertebrate brain, mediates neuronal inhibition by binding to the GABA/benzodiazepine receptor and opening an integral chloride channel
Domains: Neur_chan_LBD (PF02931), Neur_chan_memb (PF02932)

Associated metabolites:
Chloride ion; gamma-Aminobutyric acid; Lorazepam (PMID 20138190, 11752090, 18384456); Temazepam (PMID 18384456, 20138190); Clobazam (PMID 11752090, 18384456); Alpha-hydroxyalprazolam (PMID 18384456); Chlordiazepoxide (PMID 11752090, 18384456); Adinazolam (PMID 6320036, 6148400); Clorazepate (PMID 11752090, 18384456); Midazolam (PMID 11752090, 18384456); Flurazepam (PMID 11752090, 18384456); Halazepam (PMID 6738302, 2867566); Oxazepam (PMID 11752090, 18384456); Triazolam (PMID 11752090, 18384456); Clonazepam (PMID 11752090, 18384456); Estazolam (PMID 639854, 2889803); Bromazepam (PMID 18384456); Clotiazepam (PMID 18855614); Fludiazepam (PMID 2857046); Prazepam (PMID 7773620); Quazepam (PMID 3017690, 2892106); Cinolazepam (PMID 7849137); Nitrazepam (PMID 11752090, 18384456); Ethanol (PMID 17591544, 12921221); Benzodiazepine

Gene Ontology:
Component: cell part; postsynaptic membrane; membrane; membrane part; intrinsic to membrane; integral to membrane
Function: molecular transducer activity; gaba-a receptor activity; gaba receptor activity; extracellular ligand-gated ion channel activity; ligand-gated ion channel activity; ion channel activity; ion transmembrane transporter activity; substrate-specific transmembrane transporter activity; transmembrane transporter activity; transmembrane receptor activity; receptor activity; transporter activity; signal transducer activity
Process: g-protein coupled receptor protein signaling pathway; ion transport; anion transport; inorganic anion transport; cell surface receptor linked signaling pathway; signaling pathway; signaling; transport; establishment of localization; gamma-aminobutyric acid signaling pathway; chloride transport

References:
PMID 8719414